SLC5A1
Organism: Homo sapiens
Protein name: Sodium/glucose cotransporter 1

Ligands in cell-cell communication lists:
Phlorizin: listed by MetaLinksDB; metabolite inhibition; score 991
Sodium: listed by MEBOCOST; metabolite transporter
Urea: listed by MEBOCOST; metabolite transporter